SCAMP2 (secretory carrier membrane protein 2)
Signalling relations curated in SPIKE. Organism: Homo sapiens.

- Interacts with: SCAMP1 (IP) [PMID 16713569]; ST3GAL3 (IP) [PMID 16169070]; ARIH2 (IP) [PMID 16169070]; YWHAZ [PMID 15161933]; SNAP23 (IP) [PMID 16189514]